Staphylococcus aureus N315 (BioModels MODEL2007150001): Cyanoamino acid metabolism
Organism: Staphylococcus aureus
3 reactions and 2 genes.
The model assigns no subsystems; reactions are grouped by the KEGG pathway of their KEGG reaction, so a group may be only a fragment of its pathway.

- Glycine + 2 Acceptor <=> Hydrogen cyanide + CO2 + 2 Reduced acceptor in the cytosol. glycine:acceptor oxidoreductase (hydrogen-cyanide-forming) (EC 1.4.99.5), no gene assigned.
- 5,10-Methylenetetrahydrofolate + Glycine + H2O <=> Tetrahydrofolate + L-Serine in the cytosol. 5,10-Methylenetetrahydrofolate:glycine hydroxymethyltransferase (EC 2.1.2.1), encoded by SA1915.
- L-Asparagine + H2O <=> L-Aspartate + Ammonia in the cytosol. L-Asparagine amidohydrolase (EC 3.5.1.1, 3.5.1.38, 3.5.5.4), encoded by SA1310.